Organism: Homo sapiens
Source: HGNC, mainclass

Members (14):
BPI, BPIFA1, BPIFA2, BPIFA3, BPIFA4P, BPIFB1, BPIFB2, BPIFB3, BPIFB4, BPIFB6, BPIFC, CETP, LBP, PLTP

Category: BPI fold containing